Aminooxyacetic Acid
Homo sapiens, Comparative Toxicogenomics Database, MeSH D000625

Interactions in context:
- [Aminooxyacetic Acid results in decreased metabolism of selenomethylselenocysteine] which results in decreased expression of CDKN1A protein (PMID 25321483)
- [Aminooxyacetic Acid results in decreased metabolism of selenomethylselenocysteine] which results in decreased expression of PARP1 protein modified form (PMID 25321483)

Effects on cell and tissue processes:
- [Aminooxyacetic Acid results in decreased metabolism of selenomethylselenocysteine] which results in decreased histone H3 acetylation, in HCT116 Cells (PMID 25321483)
